# CSNK2B
Organism: Homo sapiens

Complexes listed under this subunit:
- CSNK2B x2 [PDB; PDB:3eed, PDB:1qf8]
- Fgf2-Ck2 complex: FGF2, CSNK2B, LY6G5B [Compleat; PMID 15879597]
- CURI complex: CSNK2B, LY6G5B, NOL6, RRP7A [Compleat; PMID 17452446]